EC 6.1.1.1: tyrosine--tRNA ligase (part 1 of 2)

Reaction catalysed:
- tRNA(Tyr) + L-tyrosine + ATP = L-tyrosyl-tRNA(Tyr) + AMP + diphosphate + H(+)
Other names: L-tyrosine-tRNA(Tyr) ligase (AMP-forming); tyrosine-transfer ribonucleate synthetase; tyrosine-transfer RNA ligase; tyrosine translase; tyrosine tRNA synthetase; tyrosyl-transfer ribonucleate synthetase; tyrosyl-transfer ribonucleic acid synthetase; tyrosyl-transfer RNA synthetase; tyrosyl-tRNA ligase; tyrosyl-tRNA synthetase
Class: Ligases (EC 6.-.-.-) > Forming carbon-oxygen bonds (EC 6.1.-.-) > Ligases forming aminoacyl-tRNA and related compounds (EC 6.1.1.-)
Rhea reactions: tRNA(Tyr) + L-tyrosine + ATP = L-tyrosyl-tRNA(Tyr) + AMP + diphosphate + H(+) (RHEA:10220)

Swiss-Prot proteins (550 in 524 organisms):
- Acanthamoeba polyphaga mimivirus (APMV): YARS (Q5UPJ7)
- Acetivibrio thermocellus (strain ATCC 27405 / DSM 1237 / JCM 9322 / NBRC 103400 / NCIMB 10682 / NRRL B-4536 / VPI 7372) (Clostridium thermocellum): tyrS (A3DDC9)
- Acholeplasma laidlawii (strain PG-8A): tyrS (A9NHF4)
- Acidithiobacillus ferrooxidans (Thiobacillus ferrooxidans): tyrS (P41256)
- Acidothermus cellulolyticus (strain ATCC 43068 / DSM 8971 / 11B): tyrS (A0LUB6)
- Acinetobacter baylyi (strain ATCC 33305 / BD413 / ADP1): tyrS (Q6FG10)
- Aeromonas hydrophila subsp. hydrophila (strain ATCC 7966 / DSM 30187 / BCRC 13018 / CCUG 14551 / JCM 1027 / KCTC 2358 / NCIMB 9240 / NCTC 8049): tyrS (A0KFT8)
- Aeropyrum pernix (strain ATCC 700893 / DSM 11879 / JCM 9820 / NBRC 100138 / K1): tyrS (Q9YA64)
- Agrobacterium fabrum (strain C58 / ATCC 33970) (Agrobacterium tumefaciens (strain C58)): tyrS (Q8UED2)
- Aliivibrio fischeri (strain ATCC 700601 / ES114) (Vibrio fischeri): tyrS (Q5E424)
- Aliivibrio fischeri (strain MJ11) (Vibrio fischeri): tyrS (B5FFR9)
- Aliivibrio salmonicida (strain LFI1238) (Vibrio salmonicida (strain LFI1238)): tyrS (B6EHW3)
- Amoebophilus asiaticus (strain 5a2): tyrS (B3ERY6)
- Anaeromyxobacter dehalogenans (strain 2CP-C): tyrS (Q2IPT7)
- Anaeromyxobacter dehalogenans (strain ATCC BAA-258 / DSM 21875 / 2CP-1): tyrS (B8JFS8)
- Anaeromyxobacter sp. (strain K): tyrS (B4UGQ8)
- Anaplasma marginale (strain St. Maries): tyrS (Q5P9K5)
- Anaplasma phagocytophilum (strain HZ): tyrS (Q2GIN1)
- Aquifex aeolicus (strain VF5): tyrS (O67632)
- Arabidopsis thaliana (Mouse-ear cress): At2g33840 (Q8S9J2), At1g28350 (F4HWL4), EMB2768 (Q9M876)
- Archaeoglobus fulgidus (strain ATCC 49558 / DSM 4304 / JCM 9628 / NBRC 100126 / VC-16): tyrS (O29482)
- Aromatoleum aromaticum (strain DSM 19018 / LMG 30748 / EbN1) (Azoarcus sp. (strain EbN1)): tyrS (Q5P7U2)
- Aster yellows witches'-broom phytoplasma (strain AYWB): tyrS (Q2NJG7)
- Bacillus anthracis: tyrS1 (Q81KS9), tyrS2 (Q81XC6)
- Bacillus caldotenax: tyrS (P04077)
- Bacillus cereus (strain ATCC 10987 / NRS 248): tyrS1 (Q72Z73), tyrS2 (Q72Y10)
- Bacillus cereus (strain ATCC 14579 / DSM 31 / CCUG 7414 / JCM 2152 / NBRC 15305 / NCIMB 9373 / NCTC 2599 / NRRL B-3711): tyrS1 (Q817A2), tyrS2 (Q815S0)
- Bacillus cereus (strain ZK / E33L): tyrS1 (Q633D2), tyrS2 (Q631P9)
- Bacillus licheniformis (strain ATCC 14580 / DSM 13 / JCM 2505 / CCUG 7422 / NBRC 12200 / NCIMB 9375 / NCTC 10341 / NRRL NRS-1264 / Gibson 46): tyrS1 (Q65G35), tyrS2 (Q65MW0)
- Bacillus pumilus (strain SAFR-032): tyrS (A8FGA6)
- Bacillus subtilis (strain 168): tyrS1 (P22326), tyrS2 (P25151)
- Bacillus thuringiensis subsp. konkukian (strain 97-27): tyrS1 (Q6HCM0), tyrS2 (Q6HBJ0)
- Bacillus velezensis (strain DSM 23117 / BGSC 10A6 / LMG 26770 / FZB42) (Bacillus amyloliquefaciens subsp. plantarum): tyrS (A7Z7R1)
- Bacteroides fragilis (strain ATCC 25285 / DSM 2151 / CCUG 4856 / JCM 11019 / LMG 10263 / NCTC 9343 / Onslow / VPI 2553 / EN-2): tyrS (Q5LJ19)
- Bacteroides fragilis (strain YCH46): tyrS (Q650K7)
- Bacteroides thetaiotaomicron (strain ATCC 29148 / DSM 2079 / JCM 5827 / CCUG 10774 / NCTC 10582 / VPI-5482 / E50): tyrS (Q8A2S5)
- Bartonella henselae (strain ATCC 49882 / DSM 28221 / CCUG 30454 / Houston 1) (Rochalimaea henselae): tyrS (Q6G3B6)
- Bartonella quintana (strain Toulouse) (Rochalimaea quintana): tyrS (Q6FZW4)
- Bdellovibrio bacteriovorus (strain ATCC 15356 / DSM 50701 / NCIMB 9529 / HD100): tyrS (Q6MNQ2)
- Beijerinckia indica subsp. indica (strain ATCC 9039 / DSM 1715 / NCIMB 8712): tyrS (B2IAX9)
- Bifidobacterium adolescentis (strain ATCC 15703 / DSM 20083 / NCTC 11814 / E194a): tyrS (A1A1W2)
- Bifidobacterium animalis subsp. lactis (strain AD011): tyrS (B8DU64)
- Bifidobacterium longum (strain DJO10A): tyrS (B3DSX9)
- Bifidobacterium longum (strain NCC 2705): tyrS (Q8G5G1)
- Bifidobacterium longum subsp. infantis (strain ATCC 15697 / DSM 20088 / JCM 1222 / NCTC 11817 / S12): tyrS (B7GTN2)
- Blochmanniella floridana: tyrS (Q7VR52)
- Blochmanniella pennsylvanica (strain BPEN): tyrS (Q492T7)
- Bordetella avium (strain 197N): tyrS (Q2KV13)
- Bordetella bronchiseptica (strain ATCC BAA-588 / NCTC 13252 / RB50) (Alcaligenes bronchisepticus): tyrS (Q7WFD0)
- Bordetella parapertussis (strain 12822 / ATCC BAA-587 / NCTC 13253): tyrS (Q7W3Z8)
- Bordetella pertussis (strain Tohama I / ATCC BAA-589 / NCTC 13251): tyrS (Q7VUW5)
- Borrelia duttonii (strain Ly): tyrS (B5RLQ9)
- Borrelia garinii subsp. bavariensis (strain ATCC BAA-2496 / DSM 23469 / PBi) (Borreliella bavariensis): tyrS (Q661P9)
- Borrelia hermsii (strain HS1 / DAH): tyrS (B2S074)
- Borrelia recurrentis (strain A1): tyrS (B5RRH9)
- Borrelia turicatae (strain 91E135): tyrS (A1QZF9)
- Borreliella afzelii (strain PKo) (Borrelia afzelii): tyrS (Q0SNE3)
- Borreliella burgdorferi (strain ATCC 35210 / DSM 4680 / CIP 102532 / B31) (Borrelia burgdorferi): tyrS (O51343)
- Borreliella burgdorferi (strain ZS7) (Borrelia burgdorferi): tyrS (B7J1U2)
- Bos taurus (Bovine): YARS1 (Q29465)
- Bradyrhizobium diazoefficiens (strain JCM 10833 / BCRC 13528 / IAM 13628 / NBRC 14792 / USDA 110): tyrS (Q89M63)
- Brucella abortus (strain 2308): tyrS (Q2YNR0)
- Brucella abortus biovar 1 (strain 9-941): tyrS (Q57DI5)
- Brucella melitensis biotype 1 (strain ATCC 23456 / CCUG 17765 / NCTC 10094 / 16M): tyrS (Q8YGV8)
- Brucella suis biovar 1 (strain 1330): tyrS (Q8G105)
- Buchnera aphidicola subsp. Acyrthosiphon pisum (strain 5A): tyrS (B8D8S2)
- Buchnera aphidicola subsp. Acyrthosiphon pisum (strain APS) (Acyrthosiphon pisum symbiotic bacterium): tyrS (P57221)
- Buchnera aphidicola subsp. Acyrthosiphon pisum (strain Tuc7): tyrS (B8D726)
- Buchnera aphidicola subsp. Baizongia pistaciae (strain Bp): tyrS (Q89AW3)
- Buchnera aphidicola subsp. Schizaphis graminum (strain Sg): tyrS (Q8KA14)
- Burkholderia lata (strain ATCC 17760 / DSM 23089 / LMG 22485 / NCIMB 9086 / R18194 / 383): tyrS (Q39JJ6)
- Burkholderia mallei (strain ATCC 23344): tyrS (Q62HB4)
- Burkholderia pseudomallei (strain 1710b): tyrS (Q3JNS0)
- Burkholderia pseudomallei (strain K96243): tyrS (Q63QX0)
- Burkholderia thailandensis (strain ATCC 700388 / DSM 13276 / CCUG 48851 / CIP 106301 / E264): tyrS (Q2SZ62)
- Caldanaerobacter subterraneus subsp. tengcongensis (strain DSM 15242 / JCM 11007 / NBRC 100824 / MB4) (Thermoanaerobacter tengcongensis): tyrS (Q8R6V5)
- Campylobacter jejuni (strain RM1221): tyrS (Q5HTJ2)
- Campylobacter jejuni subsp. jejuni serotype O:2 (strain ATCC 700819 / NCTC 11168): tyrS (Q9PN27)
- Carboxydothermus hydrogenoformans (strain ATCC BAA-161 / DSM 6008 / Z-2901): tyrS (Q3ABU4)
- Caulobacter sp. (strain K31): tyrS (B0SXC3)
- Caulobacter vibrioides (strain ATCC 19089 / CIP 103742 / CB 15) (Caulobacter crescentus): tyrS (Q9A756)
- Caulobacter vibrioides (strain NA1000 / CB15N) (Caulobacter crescentus): tyrS (B8GWL9)
- Cereibacter sphaeroides (strain ATCC 17023 / DSM 158 / JCM 6121 / CCUG 31486 / LMG 2827 / NBRC 12203 / NCIMB 8253 / ATH 2.4.1.) (Rhodobacter sphaeroides): tyrS (Q3J3I3)
- Cereibacter sphaeroides (strain ATCC 17025 / ATH 2.4.3) (Rhodobacter sphaeroides): tyrS (A4WR15)
- Cereibacter sphaeroides (strain ATCC 17029 / ATH 2.4.9) (Rhodobacter sphaeroides): tyrS (A3PIU9)
- Cereibacter sphaeroides (strain KD131 / KCTC 12085) (Rhodobacter sphaeroides): tyrS (B9KQU0)
- Chlamydia abortus (strain DSM 27085 / S26/3) (Chlamydophila abortus): tyrS (Q5L661)
- Chlamydia caviae (strain ATCC VR-813 / DSM 19441 / 03DC25 / GPIC) (Chlamydophila caviae): tyrS (Q823H9)
- Chlamydia muridarum (strain MoPn / Nigg): tyrS (Q9PKX8)
- Chlamydia pneumoniae (Chlamydophila pneumoniae): tyrS (Q9Z8I2)
- Chlamydia trachomatis serovar A (strain ATCC VR-571B / DSM 19440 / HAR-13): tyrS (Q3KMV9)
- Chlamydia trachomatis serovar D (strain ATCC VR-885 / DSM 19411 / UW-3/Cx): tyrS (O84065)
- Chlamydia trachomatis serovar L2 (strain ATCC VR-902B / DSM 19102 / 434/Bu): tyrS (B0B9H0)
- Chlamydia trachomatis serovar L2b (strain UCH-1/proctitis): tyrS (B0BB49)
- Chlorobaculum tepidum (strain ATCC 49652 / DSM 12025 / NBRC 103806 / TLS) (Chlorobium tepidum): tyrS (Q8KEW9)
- Chlorobium chlorochromatii (strain CaD3): tyrS (Q3ARF2)
- Chlorobium luteolum (strain DSM 273 / BCRC 81028 / 2530) (Pelodictyon luteolum): tyrS (Q3B5D0)
- Chromobacterium violaceum (strain ATCC 12472 / DSM 30191 / JCM 1249 / CCUG 213 / NBRC 12614 / NCIMB 9131 / NCTC 9757 / MK): tyrS (Q7NTI2)
- Citrobacter koseri (strain ATCC BAA-895 / CDC 4225-83 / SGSC4696): tyrS (A8AH18)
- Clostridium acetobutylicum (strain ATCC 824 / DSM 792 / JCM 1419 / IAM 19013 / LMG 5710 / NBRC 13948 / NRRL B-527 / VKM B-1787 / 2291 / W): tyrS1 (Q97LC5), tyrS2 (Q97KY6)
- Clostridium beijerinckii (strain ATCC 51743 / NCIMB 8052) (Clostridium acetobutylicum): tyrS (A6M293)
- Clostridium botulinum (strain 657 / Type Ba4): tyrS (C3KUT7)
- Clostridium botulinum (strain ATCC 19397 / Type A): tyrS (A7FYR9)
- Clostridium botulinum (strain Alaska E43 / Type E3): tyrS (B2UYM8)
- Clostridium botulinum (strain Eklund 17B / Type B): tyrS (B2TQ95)
- Clostridium botulinum (strain Hall / ATCC 3502 / NCTC 13319 / Type A): tyrS (A5I748)
- Clostridium botulinum (strain Kyoto / Type A2): tyrS (C1FLY1)
- Clostridium botulinum (strain Langeland / NCTC 10281 / Type F): tyrS (A7GIQ9)
- Clostridium botulinum (strain Loch Maree / Type A3): tyrS (B1L203)
- Clostridium botulinum (strain Okra / Type B1): tyrS (B1IFG0)
- Clostridium kluyveri (strain ATCC 8527 / DSM 555 / NBRC 12016 / NCIMB 10680 / K1): tyrS (A5N680)
- Clostridium kluyveri (strain NBRC 12016): tyrS (B9DZQ6)
- Clostridium perfringens (strain 13 / Type A): tyrS (Q8XMN6)
- Clostridium perfringens (strain ATCC 13124 / DSM 756 / JCM 1290 / NCIMB 6125 / NCTC 8237 / Type A): tyrS (Q0TTF4)
- Clostridium perfringens (strain SM101 / Type A): tyrS (Q0SVA4)
- Clostridium tetani (strain Massachusetts / E88): tyrS (Q891D3)
- Colwellia psychrerythraea (strain 34H / ATCC BAA-681) (Vibrio psychroerythus): tyrS (Q47V01)
- Corynebacterium diphtheriae (strain ATCC 700971 / NCTC 13129 / Biotype gravis): tyrS (Q6NHG2)
- Corynebacterium efficiens (strain DSM 44549 / YS-314 / AJ 12310 / JCM 11189 / NBRC 100395): tyrS (Q8FTM1)
- Corynebacterium glutamicum (strain ATCC 13032 / DSM 20300 / JCM 1318 / BCRC 11384 / CCUG 27702 / LMG 3730 / NBRC 12168 / NCIMB 10025 / NRRL B-2784 / 534): tyrS (Q8NQM8)
- Corynebacterium jeikeium (strain K411): tyrS (Q4JVY5)
- Coxiella burnetii (strain RSA 493 / Nine Mile phase I): tyrS (Q83EX7)
- Cronobacter sakazakii (strain ATCC BAA-894) (Enterobacter sakazakii): tyrS (A7MMK1)
- Cupriavidus pinatubonensis (strain JMP 134 / LMG 1197) (Cupriavidus necator (strain JMP 134)): tyrS (Q475S5)
- Cutibacterium acnes (strain DSM 16379 / KPA171202) (Propionibacterium acnes): tyrS (Q6A7W0)
- Cytophaga hutchinsonii (strain ATCC 33406 / DSM 1761 / CIP 103989 / NBRC 15051 / NCIMB 9469 / D465): tyrS (Q11UV9)
- Danio rerio (Zebrafish) (Brachydanio rerio): yars1 (Q6TGS6)
- Dechloromonas aromatica (strain RCB): tyrS (Q47B76)
- Dehalococcoides mccartyi (strain ATCC BAA-2266 / KCTC 15142 / 195) (Dehalococcoides ethenogenes (strain 195)): tyrS (Q3Z8V6)
- Dehalococcoides mccartyi (strain CBDB1): tyrS (Q3ZX03)
- Deinococcus radiodurans (strain ATCC 13939 / DSM 20539 / JCM 16871 / CCUG 27074 / LMG 4051 / NBRC 15346 / NCIMB 9279 / VKM B-1422 / R1): tyrS (Q9RR63)
- Desulfatibacillum aliphaticivorans: tyrS (B8FGS9)
- Desulfitobacterium hafniense (strain DSM 10664 / DCB-2): tyrS (B8G0N6)
- Desulfitobacterium hafniense (strain Y51): tyrS (Q251G4)
- Desulfosudis oleivorans (strain DSM 6200 / JCM 39069 / Hxd3) (Desulfococcus oleovorans): tyrS (A8ZUK6)
- Desulfotalea psychrophila (strain LSv54 / DSM 12343): tyrS (Q6AJ82)
- Dictyostelium discoideum (Social amoeba): mtyrS (Q54WD9)
- Dinoroseobacter shibae (strain DSM 16493 / NCIMB 14021 / DFL 12): tyrS (A8LQM0)
- Drosophila melanogaster (Fruit fly): TyrRS-m (Q9W107)
- Ehrlichia canis (strain Jake): tyrS (Q3YT49)
- Ehrlichia chaffeensis (strain ATCC CRL-10679 / Arkansas): tyrS (Q2GI13)
- Ehrlichia ruminantium (strain Gardel): tyrS (Q5FF40)
- Ehrlichia ruminantium (strain Welgevonden): tyrS (Q5HCB5)
- Encephalitozoon cuniculi (strain GB-M1) (Microsporidian parasite): ECU05_1120i (Q8SRV7)
- Enterobacter sp. (strain 638): tyrS (A4W9W0)
- Enterococcus faecalis (strain ATCC 700802 / V583): tyrS1 (P0DM33), tyrS2 (Q834C7)
- Enterococcus faecalis (strain TX4000 / JH2-2): tyrS1 (E6ELF6)
- Enterocytozoon bieneusi (strain H348) (Microsporidian parasite): EBI_24879 (B7XHC1)
- Erwinia tasmaniensis (strain DSM 17950 / CFBP 7177 / CIP 109463 / NCPPB 4357 / Et1/99): tyrS (B2VEN3)
- Escherichia coli (strain 55989 / EAEC): tyrS (B7L5J0)
- Escherichia coli (strain ATCC 8739 / DSM 1576 / NBRC 3972 / NCIMB 8545 / WDCM 00012 / Crooks): tyrS (B1IQB7)
- Escherichia coli (strain K12 / DH10B): tyrS (B1XFU9)
- Escherichia coli (strain K12 / MC4100 / BW2952): tyrS (C4ZYA0)
- Escherichia coli (strain K12): tyrS (P0AGJ9)
- Escherichia coli (strain SE11): tyrS (B6IB76)
- Escherichia coli (strain SMS-3-5 / SECEC): tyrS (B1LEP9)
- Escherichia coli (strain UTI89 / UPEC): tyrS (Q1RBF8)
- Escherichia coli O127:H6 (strain E2348/69 / EPEC): tyrS (B7URX8)
- Escherichia coli O139:H28 (strain E24377A / ETEC): tyrS (A7ZM99)
- Escherichia coli O157:H7: tyrS (P0AGK0)
- Escherichia coli O157:H7 (strain EC4115 / EHEC): tyrS (B5Z471)
- Escherichia coli O17:K52:H18 (strain UMN026 / ExPEC): tyrS (B7NB91)
- Escherichia coli O1:K1 / APEC: tyrS (A1ABI2)
- Escherichia coli O45:K1 (strain S88 / ExPEC): tyrS (B7M9Z1)
- Escherichia coli O6:H1 (strain CFT073 / ATCC 700928 / UPEC): tyrS (Q8FH88)
- Escherichia coli O7:K1 (strain IAI39 / ExPEC): tyrS (B7NTZ5)
- Escherichia coli O8 (strain IAI1): tyrS (B7M0J4)
- Escherichia coli O81 (strain ED1a): tyrS (B7MVB5)
- Escherichia coli O9:H4 (strain HS): tyrS (A8A0I0)
- Escherichia fergusonii (strain ATCC 35469 / DSM 13698 / CCUG 18766 / IAM 14443 / JCM 21226 / LMG 7866 / NBRC 102419 / NCTC 12128 / CDC 0568-73): tyrS (B7LQN3)
- Flavobacterium johnsoniae (strain ATCC 17061 / DSM 2064 / JCM 8514 / BCRC 14874 / CCUG 350202 / NBRC 14942 / NCIMB 11054 / UW101) (Cytophaga johnsonae): tyrS (A5FMI1)
- Flavobacterium psychrophilum (strain ATCC 49511 / DSM 21280 / CIP 103535 / JIP02/86): tyrS (A6GW04)
- Francisella tularensis subsp. tularensis (strain SCHU S4 / Schu 4): tyrS (Q5NGY5)
- Fusobacterium nucleatum subsp. nucleatum (strain ATCC 25586 / DSM 15643 / BCRC 10681 / CIP 101130 / JCM 8532 / KCTC 2640 / LMG 13131 / VPI 4355): tyrS (Q8RH57)
- Gallus gallus (Chicken): YARS1 (Q5ZJ08)
- Geobacillus kaustophilus (strain HTA426): tyrS (Q5KW48)
- Geobacillus stearothermophilus (Bacillus stearothermophilus): tyrS (P00952)
- Geobacter metallireducens (strain ATCC 53774 / DSM 7210 / GS-15): tyrS (Q39WF4)
- Geobacter sulfurreducens (strain ATCC 51573 / DSM 12127 / PCA): tyrS (Q74E25)
- Gloeobacter violaceus (strain ATCC 29082 / PCC 7421): tyrS (Q7ND21)
- Gluconobacter oxydans (strain 621H) (Gluconobacter suboxydans): tyrS (Q5FR80)
- Haemophilus ducreyi (strain 35000HP / ATCC 700724): tyrS (Q7VN81)
- Haemophilus influenzae (strain 86-028NP): tyrS (Q4QL45)
- Haemophilus influenzae (strain ATCC 51907 / DSM 11121 / KW20 / Rd): tyrS (P43836)
- Hahella chejuensis (strain KCTC 2396): tyrS (Q2S8Y9)
- Halalkalibacterium halodurans (strain ATCC BAA-125 / DSM 18197 / FERM 7344 / JCM 9153 / C-125) (Bacillus halodurans): tyrS (Q9K7X9)
- Haloarcula marismortui (strain ATCC 43049 / DSM 3752 / JCM 8966 / VKM B-1809) (Halobacterium marismortui): tyrS (Q5V4J1)
- Halobacterium salinarum (strain ATCC 29341 / DSM 671 / R1): tyrS (B0R7E0)
- Halobacterium salinarum (strain ATCC 700922 / JCM 11081 / NRC-1) (Halobacterium halobium): tyrS (Q9HN62)
- Halorubrum lacusprofundi (strain ATCC 49239 / DSM 5036 / JCM 8891 / ACAM 34): tyrS (B9LTA6)
- Hamiltonella defensa subsp. Acyrthosiphon pisum (strain 5AT): tyrS (C4K4B6)
- Helicobacter hepaticus (strain ATCC 51449 / 3B1): tyrS (Q7VHY1)
- Helicobacter pylori (strain ATCC 700392 / 26695) (Campylobacter pylori): tyrS (P56417)
- Helicobacter pylori (strain J99 / ATCC 700824) (Campylobacter pylori J99): tyrS (Q9ZL69)
- Homo sapiens (Human): YARS1 (P54577), YARS2 (Q9Y2Z4)
- Hydrogenovibrio crunogenus (strain DSM 25203 / XCL-2) (Thiomicrospira crunogena): tyrS (Q31E84)
- Idiomarina loihiensis (strain ATCC BAA-735 / DSM 15497 / L2-TR): tyrS (Q5QVP5)
- Kineococcus radiotolerans (strain ATCC BAA-149 / DSM 14245 / SRS30216): tyrS (A6WCS8)
- Klebsiella pneumoniae subsp. pneumoniae (strain ATCC 700721 / MGH 78578): tyrS (A6T9Y5)
- Klebsiella variicola (strain 342) (Klebsiella pneumoniae): tyrS (B5XWP0)
- Lachnoclostridium phytofermentans (strain ATCC 700394 / DSM 18823 / ISDg) (Clostridium phytofermentans): tyrS (A9KMS8)
- Lactiplantibacillus plantarum (strain ATCC BAA-793 / NCIMB 8826 / WCFS1) (Lactobacillus plantarum): tyrS (Q88TV5)
- Lactobacillus acidophilus (strain ATCC 700396 / NCK56 / N2 / NCFM): tyrS (Q5FMI6)
- Lactobacillus delbrueckii subsp. bulgaricus (strain ATCC 11842 / DSM 20081 / BCRC 10696 / JCM 1002 / NBRC 13953 / NCIMB 11778 / NCTC 12712 / WDCM 00102 / Lb 14): tyrS (Q1GBW9)
- Lactobacillus delbrueckii subsp. bulgaricus (strain ATCC BAA-365 / Lb-18): tyrS (Q04CC7)
- Lactobacillus helveticus (strain DPC 4571): tyrS (A8YX30)
- Lactobacillus johnsonii (strain CNCM I-12250 / La1 / NCC 533): tyrS (Q74LL0)
- Lactococcus lactis subsp. cremoris (strain MG1363): tyrS (A2RIB1)
- Lactococcus lactis subsp. cremoris (strain SK11): tyrS (Q031T7)
- Lactococcus lactis subsp. lactis (strain IL1403) (Streptococcus lactis): tyrS (Q9CIH5)
- Laribacter hongkongensis (strain HLHK9): tyrS (C1DCW5)
- Latilactobacillus sakei subsp. sakei (strain 23K) (Lactobacillus sakei subsp. sakei): tyrS (Q38XK7)
- Legionella pneumophila (strain Lens): tyrS (Q5WYX4)
- Legionella pneumophila (strain Paris): tyrS (Q5X7H7)
- Legionella pneumophila subsp. pneumophila (strain Philadelphia 1 / ATCC 33152 / DSM 7513): tyrS (Q5ZY07)
- Leifsonia xyli subsp. xyli (strain CTCB07): tyrS (Q6AGC2)
- Leptospira interrogans serogroup Icterohaemorrhagiae serovar Lai (strain 56601): tyrS (Q8F411)
- Leptospira interrogans serogroup Icterohaemorrhagiae serovar copenhageni (strain Fiocruz L1-130): tyrS (Q72RP6)
- Leuconostoc citreum (strain KM20): tyrS (B1MW54)
- Leuconostoc mesenteroides subsp. mesenteroides (strain ATCC 8293 / DSM 20343 / BCRC 11652 / CCM 1803 / JCM 6124 / NCDO 523 / NBRC 100496 / NCIMB 8023 / NCTC 12954 / NRRL B-1118 / 37Y): tyrS (Q03UK8)
- Levilactobacillus brevis (Lactobacillus brevis): tyrS (Q7B9Y9)
- Ligilactobacillus salivarius (strain UCC118) (Lactobacillus salivarius): tyrS (Q1WSF8)
- Limosilactobacillus fermentum (strain NBRC 3956 / LMG 18251) (Lactobacillus fermentum): tyrS (B2GF15)
- Limosilactobacillus reuteri (strain DSM 20016) (Lactobacillus reuteri): tyrS (A5VHU6)
- Listeria innocua serovar 6a (strain ATCC BAA-680 / CLIP 11262): tyrS (Q92BB1)
- Listeria monocytogenes serotype 4a (strain HCC23): tyrS (B8DHE4)
- Listeria monocytogenes serotype 4b (strain CLIP80459): tyrS (C1KVP5)
- Listeria monocytogenes serotype 4b (strain F2365): tyrS (Q71Z70)
- Listeria monocytogenes serovar 1/2a (strain ATCC BAA-679 / EGD-e): tyrS (Q8Y6T4)
- Listeria welshimeri serovar 6b (strain ATCC 35897 / DSM 20650 / CCUG 15529 / CIP 8149 / NCTC 11857 / SLCC 5334 / V8): tyrS (A0AJ48)
- Macrococcoides caseolyticum (strain JCSC5402) (Macrococcus caseolyticus): tyrS (B9E7E5)
- Malacoplasma penetrans (strain HF-2) (Mycoplasma penetrans): tyrS (Q8EUX2)
- Mannheimia succiniciproducens (strain KCTC 0769BP / MBEL55E): tyrS (Q65T71)
- Mesomycoplasma hyopneumoniae (strain 232) (Mycoplasma hyopneumoniae): tyrS (Q601Y5)
- Mesomycoplasma hyopneumoniae (strain 7448) (Mycoplasma hyopneumoniae): tyrS (Q4A8U9)
- Mesomycoplasma hyopneumoniae (strain J / ATCC 25934 / NCTC 10110) (Mycoplasma hyopneumoniae): tyrS (Q4AAX3)
- Mesoplasma florum (strain ATCC 33453 / NBRC 100688 / NCTC 11704 / L1) (Acholeplasma florum): tyrS (Q6F0M8)
- Mesorhizobium japonicum (strain LMG 29417 / CECT 9101 / MAFF 303099) (Mesorhizobium loti (strain MAFF 303099)): tyrS (Q98NS5)
- Methanobrevibacter smithii (strain ATCC 35061 / DSM 861 / OCM 144 / PS): tyrS (A5UKJ0)
- Methanocaldococcus jannaschii (strain ATCC 43067 / DSM 2661 / JAL-1 / JCM 10045 / NBRC 100440) (Methanococcus jannaschii): tyrS (Q57834)
- Methanococcoides burtonii (strain DSM 6242 / NBRC 107633 / OCM 468 / ACE-M): tyrS (Q12W06)
- Methanococcus maripaludis (strain DSM 14266 / JCM 13030 / NBRC 101832 / S2 / LL): tyrS (Q6M0K7)
- Methanococcus vannielii (strain ATCC 35089 / DSM 1224 / JCM 13029 / OCM 148 / SB): tyrS (A6URQ1)
- Methanocorpusculum labreanum (strain ATCC 43576 / DSM 4855 / Z): tyrS (A2SU89)
- Methanoculleus marisnigri (strain ATCC 35101 / DSM 1498 / JR1): tyrS (A3CYG9)
- Methanopyrus kandleri (strain AV19 / DSM 6324 / JCM 9639 / NBRC 100938): tyrS (Q8TXZ2)
- Methanosarcina acetivorans (strain ATCC 35395 / DSM 2834 / JCM 12185 / C2A): tyrS (Q8TSI1)
- Methanosarcina barkeri (strain Fusaro / DSM 804): tyrS (Q46BQ5)
- Methanosarcina mazei (strain ATCC BAA-159 / DSM 3647 / Goe1 / Go1 / JCM 11833 / OCM 88) (Methanosarcina frisia): tyrS (Q8PVK0)
- Methanosphaera stadtmanae (strain ATCC 43021 / DSM 3091 / JCM 11832 / MCB-3): tyrS (Q2NHE1)
- Methanospirillum hungatei JF-1 (strain ATCC 27890 / DSM 864 / NBRC 100397 / JF-1): tyrS (Q2FNA1)
- Methanothermobacter thermautotrophicus (strain ATCC 29096 / DSM 1053 / JCM 10044 / NBRC 100330 / Delta H) (Methanobacterium thermoautotrophicum): tyrS (O27795)
